Pathway: Siderophore biosynthesis
Organism: Staphylococcus aureus (strain TW20 / 0582)

Class: Siderophore biosynthesis

Member: N-(2-amino-2-carboxyethyl)-L-glutamate synthase, gene sbnA (SATW20_01280), UniProt D1GUM7, EC 2.5.1.140
  O-phospho-L-serine + L-glutamate = N-[(2S)-2-amino-2-carboxyethyl]-L-glutamate + phosphate + H(+) [RHEA:52384]
  Cofactors: pyridoxal 5'-phosphate
  Function: Catalyzes the synthesis of N-((2S)-2-amino-2-carboxyethyl)-L-glutamate (ACEGA) from O-phospho-L-serine and L-glutamate. Involved in the biosynthesis of L-2,3-diaminopropionic acid (L-Dap), a precursor of staphyloferrin B and antibiotics.
  Evidence for the pathway: by similarity
